Causal activity model. Organism: Danio rerio.

1. activity of trim55a [mutant phenotype: PMID 31866377]
   part of: heart contraction [PMID 31866377]

Gene products: trim55a

Model: enabled by trim55a Drer